Automatic matches of the figure's words to Homo sapiens gene names (unchecked): IFNG, TYK2, SOCS1, PIAS1, IRF9, BAX, IRF1, PSMB8, IFIT3, GAS1, JAK1, IFI35, GAPDH

Caption: Upregulation of interferon signaling pathways. (A) Pathway image from IPA core analysis illustrating gene expression associated with interferon signaling. (B) The molecular activity prediction (MAP) tool indicates the potential outcomes of activating the interferon signaling. The color intensity indicates the degree of upregulation (red). Predicted activation (orange), inhibition (blue), and unknown association (yellow) are also shown. Gray indicates molecules that were present in the data set but did not pass the cutoff values of a false discovery rate (FDR) of ≤0.05 and a log2 fold change (FC) of either ≥1 or ≤−1. (C) Individual populations (red and yellow) were sorted, and STAT1 gene expression was measured by RT-PCR at 2 weeks postinfection. Data are mean fold changes ± standard error of mean (SEM) compared to D116A-infected cells. Data are cumulative for three individual astrocyte donors. Statistical analyses were performed using one-way ANOVA with Tukey’s post hoc test for multiple comparisons (*, P < 0.05).
Paper: Insights into the Gene Expression Profiles of Active and Restricted Red/Green-HIV+ Human Astrocytes: Implications for Shock or Lock Therapies in the Brain. Venkata Viswanadh Edara, et al. J Virol. 2020 Mar;94(6):e01563-19. PMC7158706, F4
Pathway figure: Upregulation of interferon signaling pathways
